Reaction: (S)-cis-N-methylstylopine (MNXM31809) + a reduced flavin (MNXM728238) + O2 (MNXM735438) = protopine (MNXM3345) + an oxidized flavin (MNXM729100) + H2O (WATER)
Not balanced or not checked.
Compounds:
- (S)-cis-N-methylstylopine (MNXM31809; chebi:444), C20H20NO4, charge 1, SMILES C[N@@+]12CCC3=C(C=C4OCOC4=C3)[C@@H]1CC1=C(C2)C2=C(C=C1)OCO2
- a reduced flavin (MNXM728238; chebi:62787), C12H11N4O2*, charge 0, SMILES [*]N1C2=CC(C)=C(C)C=C2NC2=C1NC(=O)NC2=O
- O2 (MNXM735438; chebi:15379), O2, charge 0, SMILES O=O
- protopine (MNXM3345; chebi:16415), C20H19NO5, charge 0, SMILES CN1CCC2=C(C=C3OCOC3=C2)C(=O)CC2=C(C1)C1=C(C=C2)OCO1
- an oxidized flavin (MNXM729100; chebi:60531), C12H8N4O2*, charge -1, SMILES [*]N1C2=CC(C)=C(C)C=C2N=C2C(=O)[N-]C(=O)N=C21
- H2O (WATER; mnx:WATER), H2O, charge 0, SMILES [H]O[H]

The same reaction in each source database:
- MetaCyc: (S)-cis-N-methylstylopine + dioxygen + a reduced [NADPH-hemoprotein reductase] => protopine + H2O + an oxidized [NADPH-hemoprotein reductase] + H+

Names: methyltetrahydroprotoberberine 14-monooxygenase
EC numbers: 1.14.14.97 (methyltetrahydroprotoberberine 14-monooxygenase)
Source identifiers: MetaCyc RXN-8180
MetaNetX MNXR148917
